SynGO synapse annotation of Gabrr1
GO-CAM causal activity model. Organism: Mus musculus.
Rationale: immuno staining of retinal bipolar cell terminals for GABAC 19/02/2021 Dnyanada: The paper shows the distribution of GABAC receptors in the axon terminals of the retinal bipolar cells (RBC). Fig1a shows a schematic representing RBC (blue) connections with GABAergic A17 amacrine cells (orange). GABA is synthesized in these amacrine cells by two isoforms of glutamate decarboxylase, GAD67 and GAD65. Figure S2C shows that the GABAC receptors in the presynaptic RBC terminals lie in opposition to the GAD67-GFP of the amacrine cells. Furthermore, Fig5 shows that puffing GABA on retinal Bipolar cell (RBC) terminals evokes GABAC currents (isolated by applying GABAC blocker SR95531) in the RBC soma, measured in WC voltage clamp. The term "integral component..." was chosen on the basis of the transmembrane topology of GABAC receptors as documented in Uniprot: P56475 (GBRR1_MOUSE). Note: anti-GABAC antibody used in the study is not gene paralog specific.. Experimental description: Several transgenic mouse lines were used in this study. In the GAD67-GFP (G42) line, the GAD67 promoter drives GFP expression in a fraction of GABAergic amacrine cells (Chattopadhyaya et al., 2004). In the grm6- tdtomato mouse line, the red fluorescent protein tdtomato is expressed specif- ically by ON-bipolar cells under the mGluR6 promoter (Kerschensteiner et al., 2009). In GAD1/lox/lox mice (Chattopadhyaya et al., 2007), exon 2 of GAD1, the gene encoding GAD67 (Bu et al., 1992), is flanked by loxP sites. To obtain retina-specific excision of exon 2, this line was bred to the a-Cre line, in which Cre-recombinase expression is regulated by the alpha enhancer of the Pax6 promoter (Marquardt et al., 2001). The excision of exon 2 in cells expressing Cre-recombinase results in a frameshift mutation of GAD1 (Chattopadhyaya et al., 2007). We refer to this double transgenic line as GAD1KO. To abolish glutamatergic transmission in RBCs, we used grm6-TeNT transgenic in which the light chain of tetanus toxin is expressed specifically in ON-bipolar cells (Kerschensteiner et al., 2009). To eliminate GABAC receptors from the retina, the gene encoding GABACr1 subunit was inactivated (McCall et al., 2002); we refer to these mice as GABACKO
Gene products: Gabrr1

Annotated activities:
1. activity of Gabrr1 [confocal microscopy, immunodetection assay: PMID 23583111]
   occurs in: presynaptic membrane (part of glutamatergic synapse (part of retina)) [PMID 23583111]